Ortholog: solute carrier family 4 (sodium bicarbonate cotransporter), member 4
KEGG ortholog K13575
Symbol: SLC4A4, NBC1

[Pathways]
  Proximal tubule bicarbonate reclamation (map04964)
  Pancreatic secretion (map04972)
  Bile secretion (map04976)

[Diseases]
  Proximal renal tubular acidosis (H00429)
  Renal tubular acidosis (H02310)

[Functional classification]
  KEGG Orthology (KO) > Brite Hierarchies > Protein families: signaling and cellular processes > Transporters
  Transporters > Solute carrier family (SLC) > SLC4: Bicarbonate transporter

[Genes in model organisms]
  Homo sapiens (human): SLC4A4
  Mus musculus (house mouse): Slc4a4
  Rattus norvegicus (rat): Slc4a4
  Danio rerio (zebrafish): slc4a4b, slc4a4a

[Cross-references]
  GO: 0008510
  TC: 2.A.31.2.2 2.A.31.2.9

[References]
  Burnham CE et al. Cloning and functional expression of a human kidney Na+:HCO3- cotransporter. J Biol Chem 272:19111-4 (1997) PMID:9235899
  Aalkjaer C et al. Sodium coupled bicarbonate transporters in the kidney, an update. Acta Physiol Scand 181:505-12 (2004) doi:10.1111/j.1365-201X.2004.01324.x
  Becker HM and Deitmer JW. Carbonic anhydrase II increases the activity of the human electrogenic Na+/HCO3- cotransporter. J Biol Chem 282:13508-21 (2007) doi:10.1074/jbc.M700066200
